EC 2.1.1.159: theobromine synthase (BRENDA) (part 2 of 2)
Reaction: S-adenosyl-L-methionine + 7-methylxanthine = S-adenosyl-L-homocysteine + 3,7-Dimethylxanthine

Protein in Camellia granthamiana: CgCS1 (B6ZH67), CgCS2 (B6ZH68) (CgCS1 (B6ZH67): isoform CgCS1; CgCS2 (B6ZH68): isoform CgCS2) [Ishida 2009]
Substrates and products in Camellia granthamiana: no activity with any other substrate containing theophylline and xanthosine. 7-Methylxanthosine is the specific methyl acceptor [Ishida 2009]; S-adenosyl-L-methionine + 7-methylxanthine -> S-adenosyl-L-homocysteine + 3,7-dimethylxanthine + H+ [Ishida 2009]
KM in Camellia granthamiana: 0.0072 mM for 7-methylxanthine [Ishida 2009]
Subunits in Camellia granthamiana: x * 41000, calculated [Ishida 2009]
Molecular weight in Camellia granthamiana: 41000 Da (x * 41000, calculated) [Ishida 2009]

Protein in Camellia japonica: CjCS1 (B6ZGN6) [Ishida 2009]
Substrates and products in Camellia japonica: no activity with any other substrate containing theophylline and xanthosine. 7-Methylxanthosine is the specific methyl acceptor [Ishida 2009]; S-adenosyl-L-methionine + 7-methylxanthine -> S-adenosyl-L-homocysteine + 3,7-dimethylxanthine + H+ [Ishida 2009]
KM in Camellia japonica: 0.059 mM for 7-methylxanthine [Ishida 2009]
Subunits in Camellia japonica: x * 41000, calculated [Ishida 2009]
Molecular weight in Camellia japonica: 41000 Da (x * 41000, calculated) [Ishida 2009]

Protein in Camellia lutchuensis: ClCS1 (B6ZH70) [Ishida 2009]
Substrates and products in Camellia lutchuensis: no activity with any other substrate containing theophylline and xanthosine. 7-Methylxanthosine is the specific methyl acceptor [Ishida 2009]; S-adenosyl-L-methionine + 7-methylxanthine -> S-adenosyl-L-homocysteine + 3,7-dimethylxanthine + H+ [Ishida 2009]
KM in Camellia lutchuensis: 0.0087 mM for 7-methylxanthine [Ishida 2009]
Subunits in Camellia lutchuensis: x * 41000, calculated [Ishida 2009]
Molecular weight in Camellia lutchuensis: 41000 Da (x * 41000, calculated) [Ishida 2009]

Protein in Camellia kissii: CkCS1 (B6ZH69) [Ishida 2009]
Substrates and products in Camellia kissii: no activity with any other substrate containing theophylline and xanthosine. 7-Methylxanthosine is the specific methyl acceptor [Ishida 2009]; S-adenosyl-L-methionine + 7-methylxanthine -> S-adenosyl-L-homocysteine + 3,7-dimethylxanthine + H+ [Ishida 2009]
Subunits in Camellia kissii: x * 41000, calculated [Ishida 2009]
Molecular weight in Camellia kissii: 41000 Da (x * 41000, calculated) [Ishida 2009]

Protein in Camellia petelotii: CcCS2 (B6ZH71) [Ishida 2009]
Substrates and products in Camellia petelotii: no activity with any other substrate containing theophylline and xanthosine. 7-Methylxanthosine is the specific methyl acceptor [Ishida 2009]; S-adenosyl-L-methionine + 7-methylxanthine -> S-adenosyl-L-homocysteine + 3,7-dimethylxanthine + H+ [Ishida 2009]
Subunits in Camellia petelotii: x * 39000, calculated [Ishida 2009]
Molecular weight in Camellia petelotii: 39000 Da (x * 39000, calculated) [Ishida 2009]

Natural substrates and products in Coffea canephora CCS1: enzyme expression and activity during caffeine biosynthesis in fruits, overview [Koshiro 2006]
Substrates and products in Coffea canephora CCS1: S-adenosyl-L-methionine + 7-methylxanthine -> S-adenosyl-L-homocysteine + 3,7-dimethylxanthine (product: i.e. theobromine) [Koshiro 2006]

Protein in Coffea canephora var. robusta: studied in [Kumar 2015]

References:
[Koshiro 2006] Koshiro, Y.; Zheng, X.Q.; Wang, M.L.; Nagai, C.; Ashihara, H. Changes in content and biosynthetic activity of caffeine and trigonelline during growth and ripening of Coffea arabica and Coffea canephora fruits (2006), Plant Sci., 171, 242-250.
[Ishida 2009] Ishida, M.; Kitao, N.; Mizuno, K.; Tanikawa, N.; Kato, M. Occurrence of theobromine synthase genes in purine alkaloid-free species of Camellia plants (2009), Planta, 229, 559-568.
[Kumar 2015] Kumar, A.; Giridhar, P. Salicylic acid and methyljasmonate restore the transcription of caffeine biosynthetic N-methyltransferases from a transcription inhibition noticed during late endosperm maturation in coffee (2015), Plant Gene, 4, 38-44 .